Organism: Mus musculus
Source: iPTMnet
Note: the organism is that of the substrates

Substrates (phosphorylation sites) (1):
- Bad (BCL2-associated agonist of cell death): S112 (UniProt); PMID 10611223

Enzyme: PAK5
